Organism: Sphingobacteria
Source: RegPrecise 3
Regulator type: Transcription factor
Regulation mode: repressor
Genomes: Cytophaga hutchinsonii ATCC 33406 (3 genes); Chitinophaga pinensis DSM 2588 (2 genes)
Most common sites: TTTGCGTAATTTTTACACAAA, ATTGCGTAATAATTACACAAA, TTTGTGTAAAAATTACGGAAA, TTTGTGTAACAAATACACAAA

Regulated gene orthologs, most conserved first:
- nadV (Nicotinamide phosphoribosyltransferase (EC 2.4.2.12)): 2 of 2 genomes (CHU_2424, Cpin_0607)
- prs (Ribose-phosphate pyrophosphokinase (EC 2.7.6.1)): 1 of 2 genomes (CHU_2422)
- PF00293 (NUDIX hydrolase): 1 of 2 genomes (Cpin_0606)

Regulog: NrtR - Sphingobacteria
Biological process: NAD biosynthesis
Effector: Adenosine diphosphate ribose
Regulator family: NrtR
